MNXR157211: Undecaprenyl diphosphate galactose-rhamnose-mannose min Exchange

Reaction: Undecaprenyl diphosphate galactose-rhamnose-mannose min [side 1] = Undecaprenyl diphosphate galactose-rhamnose-mannose min [side 2]
Mass and charge balanced. Transport between compartments.

The same reaction in each source database:
- BiGG EX_udcpo4min_e (Undecaprenyl diphosphate galactose-rhamnose-mannose min Exchange): Undecaprenyl diphosphate galactose-rhamnose-mannose min [model boundary] = Undecaprenyl diphosphate galactose-rhamnose-mannose min [extracellular]
- BiGG OAO4t3exmin (O-antigen translocase min): Undecaprenyl diphosphate galactose-rhamnose-mannose min [extracellular] = Undecaprenyl diphosphate galactose-rhamnose-mannose min [periplasm]
- BiGG OAO4t3ppmin (O-antigen translocase min): Undecaprenyl diphosphate galactose-rhamnose-mannose min [periplasm] = Undecaprenyl diphosphate galactose-rhamnose-mannose min [cytosol]
